G06780 (cpd29783) in ModelSEED biochemistry

Formed in:
- H2O + G13032 <=> Galactose + G06780 (rxn31348, EC 3.2.1.23)
Consumed in:
- H2O + G06780 <=> N-Acetyl-D-chondrosamine + G08421 (rxn31350, EC 3.2.1.52)
- H2O + G06780 <=> Sulfate + G13033 (rxn34320)